Organism: Homo sapiens

Subunits
DNA mismatch repair protein Msh2 (MSH2, UniProt P43246). Component of the post-replicative DNA mismatch repair system (MMR). Forms two different heterodimers: MutS alpha (MSH2-MSH6 heterodimer) and MutS beta (MSH2-MSH3 heterodimer) which binds to DNA mismatches thereby initiating DNA repair. When bound, heterodimers bend the DNA helix and shields approximately 20 base pairs. MutS alpha recognizes single base mismatches and dinucleotide insertion-deletion loops (IDL) in the DNA. MutS beta recognizes larger insertion-deletion loops up to 13 nucleotides long. After mismatch binding, MutS alpha or beta forms a ternary complex with the MutL alpha heterodimer, which is thought to be responsible for directing the downstream MMR events, including strand discrimination, excision, and resynthesis. ATP binding and hydrolysis play a pivotal role in mismatch repair functions. The ATPase activity associated with MutS alpha regulates binding similar to a molecular switch: mismatched DNA provokes ADP-->ATP exchange, resulting in a discernible conformational transition that converts MutS alpha into a sliding clamp capable of hydrolysis-independent diffusion along the DNA backbone. This transition is crucial for mismatch repair. MutS alpha may also play a role in DNA homologous recombination repair. In melanocytes may modulate both UV-B-induced cell cycle regulation and apoptosis.
DNA mismatch repair protein Msh6 (MSH6, UniProt P52701). Component of the post-replicative DNA mismatch repair system (MMR). Heterodimerizes with MSH2 to form MutS alpha, which binds to DNA mismatches thereby initiating DNA repair. When bound, MutS alpha bends the DNA helix and shields approximately 20 base pairs, and recognizes single base mismatches and dinucleotide insertion-deletion loops (IDL) in the DNA. After mismatch binding, forms a ternary complex with the MutL alpha heterodimer, which is thought to be responsible for directing the downstream MMR events, including strand discrimination, excision, and resynthesis. ATP binding and hydrolysis play a pivotal role in mismatch repair functions. The ATPase activity associated with MutS alpha regulates binding similar to a molecular switch: mismatched DNA provokes ADP-->ATP exchange, resulting in a discernible conformational transition that converts MutS alpha into a sliding clamp capable of hydrolysis-independent diffusion along the DNA backbone. This transition is crucial for mismatch repair. MutS alpha may also play a role in DNA homologous recombination repair. Recruited on chromatin in G1 and early S phase via its PWWP domain that specifically binds trimethylated 'Lys-36' of histone H3 (H3K36me3): early recruitment to chromatin to be replicated allowing a quick identification of mismatch repair to initiate the DNA mismatch repair reaction.
Proliferating cell nuclear antigen (PCNA, UniProt P12004)

Enzyme or complex: PCNA-MutS-alpha-DNA initial complex